Organism: Mus musculus
Source: CORUM 5.0

Subunits:
- Cnot1
- Cnot3
- Cnot6l
- Cnot7
- Cnot9
- Nanos2

Complex: CCR4-NOT-Nanos2 deadenylation complex